ESRRA
Type: protein
Organism: Homo sapiens
Identifier: P11474
Protein name: Steroid hormone receptor ERR1

Targets:
ESRRA increases the expression of CYP19A1 by transcriptional regulation (indirect). PMID 15955695
ESRRA increases the expression of RNF208 by transcriptional regulation. PMID 31862882
ESRRA represses the expression of NR2F1 by transcriptional regulation (indirect). PMID 15955695
ESRRA represses the expression of NR2F6 by transcriptional regulation (indirect). PMID 15955695
ESRRA represses the expression of SNAI1 by transcriptional regulation (indirect). PMID 15955695
ESRRA represses the expression of SNAI2 by transcriptional regulation (indirect). PMID 15955695